Compound: 16beta,17beta-Dihydroxy-16-methylestr-4-en-3-one
KEGG compound C15144

[Properties]
- Formula: C19H28O3
- Exact mass: 304.2038
- Mol weight: 304.4238

[Cross-references]
- CAS: 1911-14-4
- PubChem: 17396141
- ChEBI: 79662
- NIKKAJI: J2.793.117K
